Creg2 (MGI:MGI:1928333)
Organism: Mus musculus
Type: Gene Ontology causal activity model

Annotated activities:
- Creg2 has no recorded biological process [no data found: GO_REF:0000015]
- Creg2 has no recorded molecular function [no data found: GO_REF:0000015]
Other statements:
- Creg2 (located in Golgi apparatus) [direct assay: PMID 12408961]
- Creg2 (located in endoplasmic reticulum) [direct assay: PMID 12408961]